An enzyme

Reaction:
* carotenoid psi-end group = carotenoid beta-end group

Reactions in KEGG:
* gamma-Carotene <=> beta-Carotene (R03824)
* all-trans-Neurosporene <=> beta-Zeacarotene (R04801)
* Lycopene <=> gamma-Carotene (R05341)
* delta-Carotene <=> alpha-Carotene (R06962)
* beta-Zeacarotene <=> 7,8-Dihydro-beta-carotene (R07856)
* 3,4-Dehydrolycopene <=> Torulene (R10508)

Substrates:
* carotenoid psi-end group

Products:
* carotenoid beta-end group

Pathways:
* Carotenoid biosynthesis (map00906)
* Metabolic pathways (map01100)
* Biosynthesis of secondary metabolites (map01110)

Name of this enzyme: lycopene beta-cyclase
EC 5.5.1.19
Class: Isomerases > Intramolecular lyases > Intramolecular lyases (only sub-subclass identified to date)
Systematic name: carotenoid beta-end group lyase (ring-opening)
Also called: CrtL; CrtL-b; CrtY; LCYb; carotenoid beta-end group lyase (decyclizing)

Comment:
* The enzyme is a non-redox flavoprotein, containing FADH2 that is used for stabilization of a transition state. Lycopene has a psi-end group at both ends. When acting on one end, the enzyme forms gamma-carotene. When acting on both ends it forms beta-carotene. It also acts on neurosporene to give beta-zeacarotene.

Orthologs:
* lycopene beta-cyclase (crtY, K22502)
* 15-cis-phytoene synthase / lycopene beta-cyclase (AL2, K17841)
* lycopene beta-cyclase (lcyB, crtL1, K06443): Arabidopsis LYC
* lycopene cyclase CruP (cruP, K14606)
* lycopene cyclase CruA (cruA, K14605)

History:
* EC 5.5.1.19 created 2011

References:
* Cunningham FX Jr et al. Cloning and functional expression in Escherichia coli of a cyanobacterial gene for lycopene cyclase, the enzyme that catalyzes the biosynthesis of beta-carotene. FEBS Lett 328:130-8 (1993) PMID:8344419
* Cunningham FX Jr et al. Molecular structure and enzymatic function of lycopene cyclase from the cyanobacterium Synechococcus sp strain PCC7942. Plant Cell 6:1107-21 (1994) PMID:7919981
* Hugueney P et al. Metabolism of cyclic carotenoids: a model for the alteration of this biosynthetic pathway in Capsicum annuum chromoplasts. Plant J 8:417-24 (1995) PMID:7550379
* Pecker I et al. Cloning and characterization of the cDNA for lycopene beta-cyclase from tomato reveals decrease in its expression during fruit ripening. Plant Mol Biol 30:807-19 (1996) PMID:8624411
* Hornero-Mendez D and Britton G. Involvement of NADPH in the cyclization reaction of carotenoid biosynthesis. FEBS Lett 515:133-6 (2002) PMID:11943208
* Maresca JA et al. Identification of a fourth family of lycopene cyclases in photosynthetic bacteria. Proc Natl Acad Sci U S A 104:11784-9 (2007) PMID:17606904
* Yu Q et al. The lycopene cyclase CrtY from Pantoea ananatis (formerly Erwinia uredovora) catalyzes an FADred-dependent non-redox reaction. J Biol Chem 285:12109-20 (2010) PMID:20178989
